Curated chemical-gene interactions, Comparative Toxicogenomics Database
Organism: Homo sapiens

Effects on cell and tissue processes:
- the compound results in increased negative regulation of NAD(P)H oxidase activity, in Mammary Glands, Human, Cell Line, Tumor (PMID 30396169)
- [the compound results in increased negative regulation of NAD(P)H oxidase activity] which results in decreased thioredoxin-disulfide reductase activity, in Mammary Glands, Human, Cell Line, Tumor (PMID 30396169)

Compound: di-n-propyl trisulfide (MeSH C513796)
